A human disease entry

Genes:
* GDF11 (growth differentiation factor 11)

Name of this disease: Vertebral hypersegmentation and orofacial anomalies
KEGG disease H02640
Category: Congenital malformation

Vertebral hypersegmentation and orofacial anomalies (VHO) is a new orofacial clefting syndrome characterized by vertebral and rib hypersegmentation. It has been reported that mutations in GDF11 cause this disease.

Classification:
* Human diseases in ICD-11 classification > 20 Developmental anomalies > Multiple developmental anomalies or syndromes > LD25  Syndromes with face or limb anomalies as a major feature

Cross-references:
* ICD-11: LD25.Y
* OMIM: 619122

References:
* Cox TC et al. Mutations in GDF11 and the extracellular antagonist, Follistatin, as a likely cause of Mendelian forms of orofacial clefting in humans. Hum Mutat 40:1813-1825 (2019) doi:10.1002/humu.23793
